Organism: Pseudomonas fluorescens (strain ATCC BAA-477 / NRRL B-23932 / Pf-5)

Regulator: HTH-type transcriptional regulator BetI, gene betI (PFL_5766), UniProt Q4K4K9
  Function: Repressor involved in the biosynthesis of the osmoprotectant glycine betaine. It represses transcription of the choline transporter BetT and the genes of BetAB involved in the synthesis of glycine betaine (By similarity).

Sub-pathway: betaine aldehyde from choline (cytochrome c reductase route)
Step 1 of 1: Oxygen-dependent choline dehydrogenase, gene betA (PFL_5768), UniProt Q4K4K7, EC 1.1.99.1, 1.2.1.8
  choline + A = betaine aldehyde + AH2 [RHEA:17433]
  betaine aldehyde + NAD(+) + H2O = glycine betaine + NADH + 2 H(+) [RHEA:15305]
  Cofactors: FAD
  Evidence for the pathway: by sequence model

Sub-pathway: betaine from betaine aldehyde
Step 1 of 1: Betaine aldehyde dehydrogenase, gene betB (PFL_5767), UniProt Q4K4K8, EC 1.2.1.8
  betaine aldehyde + NAD(+) + H2O => glycine betaine + NADH + 2 H(+) [RHEA:15305]
  Cofactors: K(+)
  Evidence for the pathway: by sequence model

Pathway: betaine biosynthesis via choline pathway (amine and polyamine biosynthesis) in Pseudomonas fluorescens (strain ATCC BAA-477 / NRRL B-23932 / Pf-5).
